Pathway: coenzyme A biosynthesis
Organism: Pyrococcus abyssi (strain GE5 / Orsay)

Class: Cofactor biosynthesis

Member: GTP-dependent dephospho-CoA kinase, gene PYRAB16870, UniProt Q9UY21, EC 2.7.1.237
  3'-dephospho-CoA + GTP = GDP + CoA + H(+) [RHEA:61156]
  Function: Catalyzes the GTP-dependent phosphorylation of the 3'-hydroxyl group of dephosphocoenzyme A to form coenzyme A (CoA).
  Evidence for the pathway: by sequence model
Member: 2-dehydropantoate 2-reductase, gene apbA (PYRAB07590), UniProt Q9V0N0, EC 1.1.1.169
  2-dehydropantoate + NADH + H(+) => (R)-pantoate + NAD(+) [RHEA:61292]
  2-dehydropantoate + NADPH + H(+) => (R)-pantoate + NADP(+) [RHEA:16233]
  Location: Cytoplasm
  Function: Catalyzes the NAD(P)H-dependent reduction of ketopantoate into pantoic acid.
  Evidence for the pathway: by similarity
Member: Phosphopantetheine adenylyltransferase, gene coaD (PYRAB14270), UniProt Q9UYT0, EC 2.7.7.3
  (R)-4'-phosphopantetheine + ATP + H(+) = 3'-dephospho-CoA + diphosphate [RHEA:19801]
  Location: Cytoplasm
  Function: Reversibly transfers an adenylyl group from ATP to 4'-phosphopantetheine, yielding dephospho-CoA (dPCoA) and pyrophosphate.
  Evidence for the pathway: by sequence model
Member: Probable L-aspartate decarboxylase, gene mfnA (PYRAB12130), UniProt Q9UZD5, EC 4.1.1.11
  L-aspartate + H(+) = beta-alanine + CO2 [RHEA:19497]
  Cofactors: pyridoxal 5'-phosphate
  Evidence for the pathway: by sequence model
Member: 3-methyl-2-oxobutanoate hydroxymethyltransferase, gene panB (PYRAB08490), UniProt Q9V0E1, EC 2.1.2.11
  (6R)-5,10-methylene-5,6,7,8-tetrahydrofolate + 3-methyl-2-oxobutanoate + H2O = 2-dehydropantoate + (6S)-5,6,7,8-tetrahydrofolate [RHEA:11824]
  Cofactors: Mg(2+)
  Location: Cytoplasm
  Function: Catalyzes the reversible reaction in which hydroxymethyl group from 5,10-methylenetetrahydrofolate is transferred onto alpha-ketoisovalerate to form ketopantoate.
  Evidence for the pathway: by sequence model
